Type: protein
Organism: Homo sapiens

Curated causal relations that act on it:
1. CSNK2A1 (Casein kinase II subunit alpha) up-regulates the activity of [this protein] by phosphorylation at Ser36 (DPEKFADsDQDRDPH), Ser23 (DDSYSHHsGLEYADP).
  Evidence (PMID 12743374; Homo sapiens, prostate gland cancer cell): We show that [this protein] is phosphorylated in vivo at two serine residues and that the phosphorylation of [this protein] is necessary for its actions as a positive regulator of caveolin-1 during organelle biogenesis in prostate cancer cells. Mutation of the primary phosphorylation sites on [this protein], serine 23 and 36, reduces the number of plasmalemma-attached caveolae
2. SRC (Proto-oncogene tyrosine-protein kinase Src) down-regulates [this protein] by phosphorylation at Tyr19 (LFMDDDSySHHSGLE), Tyr27 (SHHSGLEyADPEKFA).
  Evidence (PMID 12091389; Homo sapiens): We show that [this protein] undergoes src-induced phosphorylation on tyrosine 19. we conclude that the tyrosine phosphorylation of [this protein] (tyr(p)(19)) may function as a signal that is recognized by the cellular machinery to induce the dissociation of [this protein] from caveolin-1 oligomers
  Evidence (PMID 15504032; Homo sapiens): Here, we show that cav-2 is phosphorylated at both tyrosines 19 and 27. We reconstituted this phosphorylation event by recombinantly coexpressing c-src and cav-2.Further functional analysis revealed that tyrosine phosphorylation of cav-2 has no effect on its targeting to lipid rafts, but clearly disrupts the hetero-oligomerization of cav-2 with cav-1.

Regulated entity: CAV2
Identifier: P51636
Protein name: Caveolin-2